NADH-ubiquinone oxidoreductase chain 5 (gene ND5, UniProt Q8HAW7, BMDBP00322)

Organism: Bos taurus
Type: enzyme
General function: Energy production and conversion

Associated metabolites:
Ubiquinol; QH2; NADH; Ubiquinone; Ubiquinol-6